L-tryptophan degradation via kynurenine pathway in Burkholderia mallei (strain NCTC 10229)

Class: Amino-acid degradation

Sub-pathway: L-kynurenine from L-tryptophan
Step 1 of 2: Tryptophan 2,3-dioxygenase, gene kynA (BMA10229_A2485), UniProt A2S924, EC 1.13.11.11
  L-tryptophan + O2 = N-formyl-L-kynurenine [RHEA:24536]
  Cofactors: heme
  Function: Heme-dependent dioxygenase that catalyzes the oxidative cleavage of the L-tryptophan (L-Trp) pyrrole ring and converts L-tryptophan to N-formyl-L-kynurenine. Catalyzes the oxidative cleavage of the indole moiety.
  Evidence for the pathway: by sequence model
Step 2 of 2: Kynurenine formamidase, gene kynB (BMA10229_A2487), UniProt A2S926, EC 3.5.1.9
  N-formyl-L-kynurenine + H2O = L-kynurenine + formate + H(+) [RHEA:13009]
  Cofactors: Zn(2+)
  Evidence for the pathway: by sequence model
